# ypmT

Organism: Bacillus subtilis 168
Source: DBTBS 4.1

Genes
Genes Synonyms Direction Genome position Function COG ID
ypmT
- 2290078..2290272

 

Operon evidence: Genome analysis
Reference: Genbank L77246

Promoters

No Data

Terminator

Terminator sequence Absolute position Position from stop codon Free energy [kcal/mol] Downstream of
AAAAAGAGACATGAAACAACGTCTCTTTTTTCGTGTGGTC
     >>>>>          <<<<<
2290053..2290072
6..25
-7.2
ypmT
